Pathway: L-valine biosynthesis
Organism: Mycolicibacterium smegmatis (strain ATCC 700084 / mc(2)155) (Mycobacterium smegmatis)

Class: Amino-acid biosynthesis

Sub-pathway: L-valine from pyruvate
Step 1 of 4: Acetolactate synthase small subunit, gene ilvH (MSMEG_2373), UniProt A0QUX7, EC 2.2.1.6
  2 pyruvate + H(+) = (2S)-2-acetolactate + CO2 [RHEA:25249]
Step 2 of 4: Ketol-acid reductoisomerase (NADP(+)), gene ilvC (MSMEG_2374), UniProt A0QUX8, EC 1.1.1.86
  (2R)-2,3-dihydroxy-3-methylbutanoate + NADP(+) = (2S)-2-acetolactate + NADPH + H(+) [RHEA:22068]
  (2R,3R)-2,3-dihydroxy-3-methylpentanoate + NADP(+) = (S)-2-ethyl-2-hydroxy-3-oxobutanoate + NADPH + H(+) [RHEA:13493]
  Cofactors: Mg(2+)
  Function: Involved in the biosynthesis of branched-chain amino acids (BCAA). Catalyzes an alkyl-migration followed by a ketol-acid reduction of (S)-2-acetolactate (S2AL) to yield (R)-2,3-dihydroxy-isovalerate. In the isomerase reaction, S2AL is rearranged via a Mg-dependent methyl migration to produce 3-hydroxy-3-methyl-2-ketobutyrate (HMKB). In the reductase reaction, this 2-ketoacid undergoes a metal-dependent reduction by NADPH to yield (R)-2,3-dihydroxy-isovalerate.
  Evidence for the pathway: by sequence model
Step 4 of 4: Branched-chain-amino-acid aminotransferase, gene ilvE (MSMEG_4276), UniProt A0R066, EC 2.6.1.42
  L-isoleucine + 2-oxoglutarate = (S)-3-methyl-2-oxopentanoate + L-glutamate [RHEA:24801]
  L-valine + 2-oxoglutarate = 3-methyl-2-oxobutanoate + L-glutamate [RHEA:24813]
  L-leucine + 2-oxoglutarate = 4-methyl-2-oxopentanoate + L-glutamate [RHEA:18321]
  Cofactors: pyridoxal 5'-phosphate
  Regulation: Inhibited by ammonium sulfate at millimolar concentrations and by O-benzylhydroxylamine (Obe).
